Decarboxylase
Organism: Homo sapiens
Source: UniProt keyword, keyword

Members (21):
- ACMSD, AMD1, CSAD, DDC, GAD1, GAD2, GADL1, HDC, MLYCD, ODC1, PAICS, PCK1, PCK2, PDXDC1, PDXDC2P, PISD, PPCDC, UMPS, URAD, UROD, UXS1